Ahsa1: innate immunity interactions
Curated in InnateDB. Organism: Mus musculus.

Eed physically associates with Ahsa1 (physical association). coimmunoprecipitation, stem cell, embryo, PMID 24457600